A biochemical reaction

## Equation
Malonyl-[acyl-carrier protein] <=> Acetyl-[acyl-carrier protein] + CO2

## Compounds
* CO2 (C00011, CO2)
* Malonyl-[acyl-carrier protein] (C01209, C3H3O3SR)
* Acetyl-[acyl-carrier protein] (C03939, C2H3OSR)

## Substrate-product pairs
* Malonyl-[acyl-carrier protein] / Acetyl-[acyl-carrier protein] (RC00040)

This reaction is malonyl-[acyl-carrier-protein] carboxy-lyase.
KEGG reaction R09482

## Enzymes
* malonyl-[acp] decarboxylase (EC 4.1.1.124)
* malonyl-[malonate decarboxylase] decarboxylase (EC 4.1.1.87)

## Cross-references
* RHEA: 24463
